Roxithromycin Anti=Bacterial Action Pathway (SMP0123260, PW124610)

Organism: Homo sapiens
Category: Metabolite Pathway / Drug Action

Summary:
Roxithromycin is an oral antibiotic drug used for the treatment of bacterial infections including acute otitis media caused by H. influenzae, M. catarrhalis, or S. pneumoniae in patients with a history of type I penicillin hypersensitivity, pharyngitis and tonsillitis caused by susceptible Streptococcus pyogenes, respiratory tract infections including acute maxillary sinusitis, acute bacterial exacerbations of chronic bronchitis, mild to moderate community-acquired pneuomia, Legionnaires' disease, and pertussis, skin or skin structure infections, helicobacter pylori infection, duodenal ulcer disease, bartonella infections, early Lyme disease, and encephalitis caused by Toxoplasma gondii (in HIV infected patients in conjunction with pyrimethamine). Roxithromycin penetrates the bacterial cell wall of usually gram negative bacteria and act synergistically to inhibit protein synthesis. These compounds act by binding to domain V of the 23S ribosomal RNA of the 50S subunit of the bacterial ribosome. This inhibits translocation of the aminoacyl transfer-RNA, preventing the addition of the next amino acid to the growing polypeptide chain. As a result, protein synthesis is inhibited, preventing bacterial growth and this may even kill the bacteria. Roxithromycin was shown to be more effective against certain Gram-negative bacteria, particularly Legionella pneumophila.

Compounds and other labels in the diagram:
Amino acid; Protein; Roxithromycin

References:
PMID 22346438, PMID 31643222, PMID 30020724, PMID 29126136